Topoisomerase II Inhibitors
Homo sapiens, Comparative Toxicogenomics Database, MeSH D059005

Effects on cell and tissue processes:
- Topoisomerase II Inhibitors results in increased apoptotic process, in HL-60 Cells (PMID 7858500)
